Curated chemical-gene interactions, Comparative Toxicogenomics Database
Organism: Cricetulus griseus

The compound results in decreased activity of protein:
- GSR (PMID 2553247)

Interactions in context:
- Riboflavin promotes the reaction [the compound results in decreased activity of GSR protein] (PMID 2553247)

Compound: Chromates (MeSH D002840)
